A glycan

Properties:
Composition: (GlcNAc)2 (Gro)2 (ManNAc)1 (Rib-ol)1 (*)1 (P)3 (PP-Und)1

Pathways:
Teichoic acid biosynthesis (map00552)

The glycan described above: (GlcNAc)2 (Gro)2 (ManNAc)1 (Rib-ol)1 (*)1 (P)3 (PP-Und)1
KEGG glycan G13178

References:
van Dalen R et al. Wall Teichoic Acid in Staphylococcus aureus Host Interaction. Trends Microbiol 28:985-998 (2020) PMID:32540314
